[(3R)-hydroxybutanoate](n) (cpd43433) in ModelSEED biochemistry

Consumed in:
- H2O + [(3R)-hydroxybutanoate](n) <=> H+ + (R)-3-Hydroxybutanoate + [(3R)-hydroxybutanoate](n-1) (rxn48673)
- (R)-3-Hydroxybutanoyl-CoA + [(3R)-hydroxybutanoate](n) <=> CoA + [(3R)-hydroxybutanoate](n+1) (rxn48984)
- H2O + [(3R)-hydroxybutanoate](n) <=> H+ + (R)-3-((R)-3-Hydroxybutanoyloxy)butanoate + [(3R)-hydroxybutanoate](n-2) (rxn54086)
- H2O + [(3R)-hydroxybutanoate](n) <=> H+ + (3R)-hydroxybutanoate trimer + [(3R)-hydroxybutanoate](n-3) (rxn54087)
- H2O + [(3R)-hydroxybutanoate](n) <=> H+ + (3R)-hydroxybutanoate tetramer + [(3R)-hydroxybutanoate](n-4) (rxn54088)
- H2O + [(3R)-hydroxybutanoate](n) <=> H+ + (3R)-hydroxybutanoate pentamer + [(3R)-hydroxybutanoate](n-5) (rxn54089)